MNXR120919: bacteriochlorophyllide d C-20 methyltransferase

Reaction: S-adenosyl-L-homocysteine (MNXM1102167) + 12-ethyl-8-propylbacteriochlorophyllide c (MNXM163643) + 3 H(+) (MNXM1) = S-adenosyl-L-methionine (MNXM1363767) + 12-Ethyl-8-propylbacteriochlorophyllide d (MNXM163109)
Mass and charge balanced.
Compounds:
- S-adenosyl-L-homocysteine (MNXM1102167; chebi:57856), C14H20N6O5S, charge 0, SMILES NC1=NC=NC2=C1N=CN2[C@@H]1O[C@H](CSCC[C@H]([NH3+])C(=O)[O-])[C@@H](O)[C@H]1O
- 12-ethyl-8-propylbacteriochlorophyllide c (MNXM163643; metacycM:CPD-18861), C36H38MgN4O4, charge -2, SMILES CCCC1=C(C)C2=CC3=C([C@@H](C)O)C(C)=C4C(C)=C5[C@@H](C)[C@H](CCC(=O)[O-])C6=N5~[Mg]5(N7C(=CC1=N2~5)C(CC)=C1C(=O)[CH-]C6=C17)N34
- H(+) (MNXM1; mnx:PROTON), H, charge 1, SMILES [H+]
- S-adenosyl-L-methionine (MNXM1363767; chebi:59789), C15H23N6O5S, charge 1, SMILES C[S+](CC[C@H]([NH3+])C(=O)[O-])C[C@H]1O[C@@H](N2C=NC3=C2N=CN=C3N)[C@H](O)[C@@H]1O
- 12-Ethyl-8-propylbacteriochlorophyllide d (MNXM163109; keggC:C21433), C35H38MgN4O4, charge 0, SMILES CCCC1=C(C)/C2=C/C3=C(C(C)O)C(C)=C4/C=C5\N=C(C6=C7C(=C(CC)/C(=C/C1=N2)N7[Mg]N43)C(=O)C6)[C@@H](CCC(=O)O)[C@@H]5C
EC numbers: 2.1.1.333 (bacteriochlorophyllide d C-20 methyltransferase)

The same reaction in each source database:
- MetaCyc RXN-17444: S-adenosyl-L-methionine + 12-ethyl-8-propylbacteriochlorophyllide d => S-adenosyl-L-homocysteine + 12-ethyl-8-propylbacteriochlorophyllide c + H+
